Organism: Pseudomonas entomophila L48
Source: RegPrecise 3
Regulator type: Transcription factor
Regulation mode: repressor
Size: 7 genes in 4 operons
Method: comparative genomics reconstruction; positions are relative to the first gene's start codon

Regulated operons:
- xdhA-xdhB-xdhC-guaD. Sites: TCTTGACCCAAAGGTCAGAA at -95 (score 5.9); TATTGACCACAAGGTCAGGC at -72 (score 5.3). Genes: xdhA (PSEEN1765): Xanthine dehydrogenase, iron-sulfur cluster and FAD-binding subunit A (1.17.1.4); xdhB (PSEEN1764): Xanthine dehydrogenase, molybdenum binding subunit (EC 1.17.1.4); xdhC (PSEEN1763): XdhC protein (assists in molybdopterin insertion into xanthine dehydrogenase); guaD (PSEEN1762): Guanine deaminase (EC 3.5.4.3).
- pbuT. Site: TCCTGACCCAGAAGTCAACA at -121 (score 4.7). Genes: pbuT (PSEEN1759): Xanthine/uracil permease.
- tsx. Site: AGCTGACCCAAAAGACAAGA at -71 (score 4.7). Genes: tsx (PSEEN1679): Nucleoside-binding outer membrane protein.
- pbuT2. Site: AATTGACCTAAAAGTCAGCT at -127 (score 5.6). Genes: pbuT2 (PSEEN2224): Xanthine/uracil permease.

Regulon: RutR3 regulon
Biological process: Pyrimidine utilization
Effector: Uracil
Regulator family: TetR
Regulator locus tag: PSEEN1675
Regulog: RutR3 - Pseudomonadaceae
